mir152 (ZFIN:ZDB-MIRNAG-090929-162)
GO-CAM causal activity model. Organism: Danio rerio.

Annotated activities:
- dre-mir-152 acts causally upstream of or within miRNA-mediated post-transcriptional gene silencing [direct assay: PMID 29753742]